EC 3.4.22.34: Legumain (BRENDA) (part 5 of 8)
Reaction: hydrolysis of proteins and small molecule substrates at -Asn-/-Xaa- bonds
IC50 in Mus musculus: 0.0000115 mM for ethyl (2S,3S)-3-[[2-[[(2S)-1-acetylpyrrolidin-2-yl]carbonyl]-1-(2-amino-2-oxoethyl)hydrazinyl]carbonyl]oxirane-2-carboxylate (pH 7.4) [Lee 2010]; 0.000704 mM for (3S)-3-[(1-acetyl-L-prolyl)amino]-5-[(2,6-dimethylbenzoyl)oxy]-4-oxopentanoic acid (pH 7.4) [Lee 2010]; 0.0000065 mM for ethyl (2E)-4-[2-([(2S)-1-[(2R)-2-(acetylamino)butanoyl]pyrrolidin-2-yl]carbonyl)-1-(2-amino-2-oxoethyl)hydrazinyl]-4-oxobut-2-enoate (in 0.1 M citrate-phosphate, 4 mM dithiothreitol, pH 5.8, at 25°C) [Lee 2011]; 0.0000093 mM for ethyl (2E)-4-[2-[[(2S)-1-[[1-(acetylamino)cyclopropyl]carbonyl]pyrrolidin-2-yl]carbonyl]-1-(2-amino-2-oxoethyl)hydrazinyl]-4-oxobut-2-enoate (in 0.1 M citrate-phosphate, 4 mM dithiothreitol, pH 5.8, at 25°C) [Lee 2011]; 0.000017 mM for ethyl (2E)-4-[2-([(2S)-1-[(2R)-2-(acetylamino)pent-4-ynoyl]pyrrolidin-2-yl]carbonyl)-1-(2-amino-2-oxoethyl)hydrazinyl]-4-oxobut-2-enoate (in 0.1 M citrate-phosphate, 4 mM dithiothreitol, pH 5.8, at 25°C) [Lee 2011]; 0.000141 mM for ethyl (2E)-4-[2-([(2S)-1-[(2E)-2-(acetylamino)but-2-enoyl]pyrrolidin-2-yl]carbonyl)-1-(2-amino-2-oxoethyl)hydrazinyl]-4-oxobut-2-enoate (in 0.1 M citrate-phosphate, 4 mM dithiothreitol, pH 5.8, at 25°C) [Lee 2011]; 0.000148 mM for ethyl (2E)-4-[2-([(2S)-1-[2-(acetylamino)-3-methylbut-2-enoyl]pyrrolidin-2-yl]carbonyl)-1-(2-amino-2-oxoethyl)hydrazinyl]-4-oxobut-2-enoate (in 0.1 M citrate-phosphate, 4 mM dithiothreitol, pH 5.8, at 25°C) [Lee 2011]; 0.000167 mM for ethyl (2E)-4-[2-[[(2S)-1-[[(4S)-3-acetyl-1,3-thiazolidin-4-yl]carbonyl]pyrrolidin-2-yl]carbonyl]-1-(2-amino-2-oxoethyl)hydrazinyl]-4-oxobut-2-enoate (in 0.1 M citrate-phosphate, 4 mM dithiothreitol, pH 5.8, at 25°C) [Lee 2011]; 0.000198 mM for ethyl (2E)-4-[2-([(2S)-1-[2-(acetylamino)-2-methylpropanoyl]pyrrolidin-2-yl]carbonyl)-1-(2-amino-2-oxoethyl)hydrazinyl]-4-oxobut-2-enoate (in 0.1 M citrate-phosphate, 4 mM dithiothreitol, pH 5.8, at 25°C) [Lee 2011]; 0.000267 mM for ethyl (2E)-4-[2-([(2S)-1-[4-(acetylamino)benzoyl]pyrrolidin-2-yl]carbonyl)-1-(2-amino-2-oxoethyl)hydrazinyl]-4-oxobut-2-enoate (in 0.1 M citrate-phosphate, 4 mM dithiothreitol, pH 5.8, at 25°C) [Lee 2011]; 0.000638 mM for ethyl (2E)-4-[2-[[(2S)-1-[[(2R)-1-acetylpiperidin-2-yl]carbonyl]pyrrolidin-2-yl]carbonyl]-1-(2-amino-2-oxoethyl)hydrazinyl]-4-oxobut-2-enoate (in 0.1 M citrate-phosphate, 4 mM dithiothreitol, pH 5.8, at 25°C) [Lee 2011]; 0.001 mM for ethyl (2E)-4-[2-([(2S)-1-[3-(acetylamino)benzoyl]pyrrolidin-2-yl]carbonyl)-1-(2-amino-2-oxoethyl)hydrazinyl]-4-oxobut-2-enoate (IC50 above 0.001 mM, in 0.1 M citrate-phosphate, 4 mM dithiothreitol, pH 5.8, at 25°C) [Lee 2011]
IC50 in Mus musculus: 0.001 mM for ethyl (2E)-4-[2-[[(2S)-1-[[(3S)-2-acetyl-1,2,3,4-tetrahydroisoquinolin-3-yl]carbonyl]pyrrolidin-2-yl]carbonyl]-1-(2-amino-2-oxoethyl)hydrazinyl]-4-oxobut-2-enoate (IC50 above 0.001 mM, in 0.1 M citrate-phosphate, 4 mM dithiothreitol, pH 5.8, at 25°C) [Lee 2011]; 0.001 mM for ethyl (2E)-4-[2-([(2S)-1-[(2R)-2-(acetylamino)-3-(4-hydroxy-3-nitrophenyl)propanoyl]pyrrolidin-2-yl]carbonyl)-1-(2-amino-2-oxoethyl)hydrazinyl]-4-oxobut-2-enoate (IC50 above 0.001 mM, in 0.1 M citrate-phosphate, 4 mM dithiothreitol, pH 5.8, at 25°C) [Lee 2011]; 0.0044 mM for ethyl (2S,3S)-3-[[2-[[(2S)-1-[[1-(acetylamino)cyclopropyl]carbonyl]pyrrolidin-2-yl]carbonyl]-1-(2-amino-2-oxoethyl)hydrazinyl]carbonyl]oxirane-2-carboxylate (IC50 above 0.001 mM, in 0.1 M citrate-phosphate, 4 mM dithiothreitol, pH 5.8, at 25°C) [Lee 2011]; 0.0081 mM for ethyl (2S,3S)-3-[[2-([(2S)-1-[(2R)-2-(acetylamino)butanoyl]pyrrolidin-2-yl]carbonyl)-1-(2-amino-2-oxoethyl)hydrazinyl]carbonyl]oxirane-2-carboxylate (IC50 above 0.001 mM, in 0.1 M citrate-phosphate, 4 mM dithiothreitol, pH 5.8, at 25°C) [Lee 2011]; 0.0083 mM for ethyl (2E)-4-[1-(2-amino-2-oxoethyl)-2-[[(2S)-1-(2-oxopropanoyl)pyrrolidin-2-yl]carbonyl]hydrazinyl]-4-oxobut-2-enoate (in 0.1 M citrate-phosphate, 4 mM dithiothreitol, pH 5.8, at 25°C) [Lee 2011]; 0.0086 mM for ethyl (2S,3S)-3-[[2-([(2S)-1-[(2R)-2-(acetylamino)pent-4-ynoyl]pyrrolidin-2-yl]carbonyl)-1-(2-amino-2-oxoethyl)hydrazinyl]carbonyl]oxirane-2-carboxylate (IC50 above 0.001 mM, in 0.1 M citrate-phosphate, 4 mM dithiothreitol, pH 5.8, at 25°C) [Lee 2011]; 0.0093 mM for ethyl (2S,3S)-3-[[1-(2-amino-2-oxoethyl)-2-[([2S)-1-(2-oxopropanoyl)pyrrolidin-2-yl]carbonyl]hydrazinyl]carbonyl]oxirane-2-carboxylate (IC50 above 0.001 mM, in 0.1 M citrate-phosphate, 4 mM dithiothreitol, pH 5.8, at 25°C) [Lee 2011]
Specific activity in Mus musculus: expression determined by RT-PCR, in situ hybridization and immunohistochemical analysis, role of legumain in the pathophysiology of atherosclerosis analyzed [Clerin 2008]; expression in atherosclerotic tissues determined by RT-PCR, in situ hybridization and immunohistochemical analysis, role of legumain in the pathophysiology of atherosclerosis analyzed [Clerin 2008]; assay of legumain activity described, fibronectin degradation by legumain shown, enhanced fibronectin processing by overexpression of legumain indicated, experimental design of unilateral ureteral obstruction reveals increased protein accumulation of fibronectin in the renal interstitial area in kidneys from legumain-deficient mice [Morita 2007]; asparaginyl endopeptidase deficiency provokes extramedullary hematopoiesis in the spleen and abnormally enlarged histiocytes with ingested red blood cells in bone marrow [Chan 2009]; asparaginyl endopeptidase depletion evidently enhances the phagocytic activity, suggesting that phagocytic activity of macrophages in asparaginyl endopeptidase-/- mice is elevated [Chan 2009]; disruption of asparaginyl endopeptidase leads to late endosomes and lysosomes augmentation and dislocation from the apical region of the kidney-proximal tubule cells and the abnormal lysosomes contained in electron-dense or membranous materials [Chan 2009]; in contrast to the enhanced macrophage activity, the natural killer cell activity in the asparaginyl endopeptidase-null animal is significantly reduced [Chan 2009]; mutant mice lacking asparaginyl endopeptidase develop fever, cytopenia, hepatosplenomegaly and hemophagocytosis, which are primary pathological manifestations of hemophagocytic syndrome/hemophagocytic lymphohistiocytosis [Chan 2009]; myeloid cells are also increased in the asparaginyl endopeptidase-null mice, e.g. 10.2% in asparaginyl endopeptidase-null mice versus 1.2% in wild-type [Chan 2009]; red blood cells from asparaginyl endopeptidase-null mice are defective in plasma membrane components [Chan 2009]; the liver is significantly enlarged in asparaginyl endopeptidase deficient mice as compared with the normal counterparts [Chan 2009]; the percentage of Ter-119+/CD45+ erythroid lineage cells in the spleen is increased in the asparaginyl endopeptidase-deficient mice, e.g. 18.2% in a representative asparaginyl endopeptidase-null mouse compared with just 0.4% in a wild type control [Chan 2009]; the processing of the lysosomal proteases cathepsins in kidney is completely defective in asparaginyl endopeptidase-deficient mice with accumulation of macromolecules in the lysosomes, which is typically seen in lysosomal disorders [Chan 2009]
Specific activity in Mus musculus: the spleens from asparaginyl endopeptidase-null mice are 5-10times larger than those of wild type controls [Chan 2009]
Function in Mus musculus: physiological function (cleavage of acetoacetyl-CoA synthetase by legumain is critical for the regulation of enzymatic activity and results in gain-of-function changes) [Hasegawa 2016]
Localisation in Mus musculus: lysosome [Chen 1998, Chen 2004a, Chan 2009, Lee 2010, Lee 2011]; lysosome (lysosomes of renal proximal tubular cells) [Morita 2007]; endosome [Chan 2009]
Source tissue in Mus musculus: B-cell [Maehr 2005]; splenocyte [Maehr 2005]; aorta (lesions at the aortic sinus and in injured carotid arteries of Apolipoprotein E deficient mice, mRNA expression increases with development of atherosclerosis in the aorta) [Clerin 2008]; macrophage (of atherosclerotic aorta of aging Apolipoprotein E deficient mice, mRNA expression increases with development of atherosclerosis) [Clerin 2008]; kidney (protein from kidney tissues used for western blot analysis, unilateral ureteral obstruction in legumain-deficient mice) [Morita 2007]; kidney [Chan 2009]
Variants in Mus musculus: C191S (site-directedd mutagenesis, completely inactive) [Chen 1998]; C52S (site-directed mutagenesis, as active as the wild-type) [Chen 1998]; H150A (site-directed mutagenesis, adaptation of the mouse sequence to the human one by introduction of a silent mutation A152S, 4fold less effective expressionin HEK 293 cells compared to wild-type, completely inactive) [Chen 1998]; H164A (site-directed mutagenesis, control mutant, as active as the wild-type) [Chen 1998]; H47A (site-directed mutagenesis, 54% activity compared to the wild-type) [Chen 1998]; S195A (site-directed mutagenesis, control mutant, as active as the wild-type) [Chen 1998]; construction of null-legumain mice [Chen 2004a]
Subunits in Mus musculus: x * 35000, wild-type and mutants enzymes, SDS-PAGE [Chen 1998]; comparison of the tertiary structure of the enzyme with other cysteine endopeptidases [Chen 1998]
Molecular weight in Mus musculus: 35000 Da (x * 35000, wild-type and mutants enzymes, SDS-PAGE) [Chen 1998]
pH optimum in Mus musculus: 5.8 (assay at) [Chen 1998]; 5.5 (assay at) [Maehr 2005]
pH range in Mus musculus: asparaginyl endopeptidase activation requires sequential removal of C- and N-terminal propeptides at different pH thresholds [Chan 2009]
Temperature optimum in Mus musculus: 25 °C (assay at) [Chen 1998]; 37 °C (assay at) [Maehr 2005]; 37 °C (activity assay at) [Clerin 2008]; 37 °C (assay of legumain activity at) [Morita 2007]
Cloning in Mus musculus: DNA and amino acid sequence determination and analysis [Halfon 1998]; transient expression under control of the CMV promotor of wild-type and mutant enzymes in human embryonic kidney HEK 293 cells, all recombinant enzymes are processed normally [Chen 1998]; DNA sequence and structure determination and analysis, expression in mammalian cells [Chen 2004a]; AEP -/-, +/- and +/+ mice on a mixed 129/Ola and C57BL/6 background are generated [Chan 2009]
Application in Mus musculus: medicine (studies on a functional role of legumain in atherogenesis) [Clerin 2008]
Names used in Mus musculus: aspartate-specific endopeptidase [Chen 1998]; lysosomal asparaginycysteine endopeptidase [Chen 1998]; Asparaginyl endopeptidase [Chen 2004a, Chan 2009, Lee 2010]; the enzyme belongs to the C13 peptidase family [Chen 2004a]; AEP [Maehr 2005, Clerin 2008, Morita 2007, Lee 2011]; asparagine endopeptidase [Maehr 2005, Clerin 2008, Morita 2007]; legumain [Chan 2009, Lee 2010]; asparaginly endopeptidase [Lee 2011]; lysosomal asparaginyl endopeptidase [Lee 2011]

Protein in Haemaphysalis longicornis: HlLgm (A4PF00) (encoded by the HlLgm gene; parthenogenetic Okayama strain) [Abdul Alim 2007]; 2nd HlLgm (A9CQC1) [Alim 2008a]; studied in [Alim 2008b]
Natural substrates and products in Haemaphysalis longicornis: bovine albumin + H2O -> peptides containing C-terminal Asn [Alim 2008a]; bovine haemoglobin + H2O -> peptides containing C-terminal Asn (exhibited strict specificity for the asparaginyl bonds on the carboxy-terminal side of a peptide) [Alim 2008a]; enzyme is involved in host blood-meal digestion [Alim 2008a]; recombinant HlLgm and HlLgm2 efficiently digest blood proteins, haemoglobin and bovine serum albumin [Alim 2008b]; role of legumain in blood feeding and blood-meal digestion in ticks [Alim 2008b]
Substrates and products in Haemaphysalis longicornis: benzyloxycarbonyl-Ala-Ala-Asn-4-methylcoumarin-7-amide + H2O -> benzyloxycarbonyl-Ala-Ala-Asn + 7-amino-4-methylcoumarin (recombinant protein) [Abdul Alim 2007]; Bovine serum albumin + H2O -> ? (degradation in a dose-dependent manner at pH 7 and 30°C during 6 h of incubation, no cleavage detected at or above 37°C, strict specificity for hydrolysis of the peptide on the carboxyl side of the asparagines shown) [Abdul Alim 2007]; Hemoglobin + H2O -> ? (strict specificity for hydrolysis of the peptide on the carboxyl side of the asparagines indicated) [Abdul Alim 2007]; Ac-Asp-Asn-Leu-Asp alpha-(4-methylcoumaryl-7-amide) + H2O -> Ac-Asp-Asn-Leu-Asp + 7-amino-4-methylcoumarin [Alim 2008a]; benzyloxycarbonyl-Ala-Ala-Asn-7-amido-4-methylcoumarin + H2O -> benzyloxycarbonyl-Ala-Ala-Asn + 7-amino-4-methylcoumarin [Alim 2008a]
Activators (+) in Haemaphysalis longicornis: endogenous HlLgm2 expression in the midgut that is upregulated by the blood-feeding process is shown in all the developmental stages [Alim 2008a]
Inhibitors (-) in Haemaphysalis longicornis: egg white cystatin (concentration of 2 microM, 45.13% inhibition of recombinant protein activity) [Abdul Alim 2007]; iodoacetamide (concentration of 3 mM, 100% inhibition of recombinant protein activity, BSA cleavage inhibited by 5 mM iodoacetamide) [Abdul Alim 2007]; leupeptin (concentration of 300 microM, 16.07% inhibition of recombinant protein activity) [Abdul Alim 2007]; N-ethylmaleimide (concentration of 3 mM, 95.74% inhibition of recombinant protein activity) [Abdul Alim 2007]; pepstatin (concentration of 500 microM, 7.8% inhibition of recombinant protein activity) [Abdul Alim 2007]; phenylmethanesulfonyl fluoride (PMSF, concentration of 5 mM, 19% inhibition of recombinant protein activity) [Abdul Alim 2007]; trans-epoxysuccinyl-L-leucylamido-(4-guanidino) butane (E-64, concentration of 500 microM, 8.88% inhibition of recombinant protein activity) [Abdul Alim 2007]; antipain (papain-like cysteine proteinase inhibitor, 28.77% inhibition at 0.1 mM concentration relative to control) [Alim 2008a]; Ca2+ (moderate inhibition) [Alim 2008a]; Co2+ (strong inhibition) [Alim 2008a]; Cu2+ (strong inhibition) [Alim 2008a]; cystatin (from egg white, 62.3% inhibition at 0.003 mM concentration relative to control) [Alim 2008a]; E-64 (papain-like cysteine proteinase inhibitor, 7.51% inhibition at 0.3 mM concentration relative to control) [Alim 2008a]; Fe2+ (strong inhibition) [Alim 2008a]; iodoacetamide (100% inhibition at 3 mM concentration relative to control) [Alim 2008a]; leupeptin (papain-like cysteine proteinase inhibitor, 3.9% inhibition at 0.3 mM concentration relative to control) [Alim 2008a]; Mg2+ (moderate inhibition) [Alim 2008a]; Mn2+ (moderate inhibition) [Alim 2008a]; N-ethylmaleimide (100% inhibition at 3 mM concentration relative to control) [Alim 2008a]; Ni2+ (strong inhibition) [Alim 2008a]; pepstatin A (aspartic peptidase inhibitor has minimal effects on the enzyme activity, 12.22% inhibition at 0.3 mM concentration relative to control) [Alim 2008a]; PMSF (serine peptidase inhibitor, 13.84% inhibition at 5 mM concentration relative to control) [Alim 2008a]; Zn2+ (moderate inhibition) [Alim 2008a]
Specific activity in Haemaphysalis longicornis: 0.642 µmol/min/mg (recombinant protein, 37°C, pH 7, benzyloxycarbonyl-Ala-Ala-Asn-4-methylcoumarin-7-amide, activity profile shown, inhibition assay described, up-regulation by the host blood-feeding process shown by in vitro proteolysis assay) [Abdul Alim 2007]; 0.000133 µmol/min/mg (hydrolysis of substrate benzyloxycarbonyl-Ala-Ala-Asn-4-methyl-coumaryl-7-amide) [Alim 2008a]; 0.00041 µmol/min/mg (hydrolysis of substrate acetyl-aspartyl-asparaginyl-leucyl-aspartic acid alpha-(4-methylcoumaryl-7-amide)) [Alim 2008a]
Localisation in Haemaphysalis longicornis: membrane (bound) [Abdul Alim 2007]; vacuole (digestive vacuoles of gut epithelial cells) [Alim 2008b]
Source tissue in Haemaphysalis longicornis: midgut (lmidgut epithelium shown by immunohistochemistry) [Abdul Alim 2007]; adult [Alim 2008a, Alim 2008b]; larva [Alim 2008a, Alim 2008b]; midgut [Alim 2008a, Alim 2008b]; nymph [Alim 2008a, Alim 2008b]; epithelial cell (gut) [Alim 2008b]; legumain is not detected in salivary glands, ovaries, cuticles, tracheae, Malpighian tubules and synganglia [Alim 2008b]
Post-translational modification in Haemaphysalis longicornis: proteolytic modification (cleavage site at asparagines 364-365 at the C-terminus identified in endogenous and in recombinant protein) [Abdul Alim 2007]; glycoprotein (asparagine-linked glycosylation) [Alim 2008a]; proteolytic modification (the values expected on the basis of the predicted MW indicating that post-translational processing of HlLgm2 occurred during biosynthesis to form a mature protein through removal of 9 kDa peptides from the precursor protein, putative C-terminal autocleavage at site Asn364-365) [Alim 2008a]
Molecular weight in Haemaphysalis longicornis: 38000 Da (removal of a peptide of 9000 Dalton from the preprotein) [Abdul Alim 2007]; 47000 Da (preprotein, deduced from sequence) [Abdul Alim 2007]; 38000 Da (endogenous HlLgm2, predicted and confirmed by SDS-PAGE and immunoblot analysis) [Alim 2008a]; 42500 Da (His-tagged rHlLgm2, determined by SDS-PAGE) [Alim 2008a]; 47490 Da (predicted preprotein) [Alim 2008a]; 49630 Da (predicted preproprotein) [Alim 2008a]
pH optimum in Haemaphysalis longicornis: 7 (activity assay at) [Abdul Alim 2007]; 7 (the rHlLgm2 is more active in neutral to slightly alkaline condition) [Alim 2008a]; 7 (recombinant enzymes digested hemoglobin and bovine serum albumin optimally at pH 7) [Alim 2008b]
pH range in Haemaphysalis longicornis: 3-11 (assay under different pH conditions tested) [Abdul Alim 2007]; rHlLgm and rHlLgm2 are active at neutral to alkaline pH [Alim 2008b]
Temperature optimum in Haemaphysalis longicornis: 37 °C (activity assay at) [Abdul Alim 2007]; 37 °C [Alim 2008a]
Temperature range in Haemaphysalis longicornis: 10-70 °C (assay under different temperature conditions tested) [Abdul Alim 2007]
pI in Haemaphysalis longicornis: 6.7 (predicted preprotein) [Alim 2008a]; 7.1 (predicted preproprotein) [Alim 2008a]
Cloning in Haemaphysalis longicornis: plasmid pTrcHisB/HlLgm transformed into the Escherichia coli Top10F0 strain [Abdul Alim 2007]; expressed in Escherichia coli [Alim 2008a]
Purification in Haemaphysalis longicornis: SDS-PAGE [Abdul Alim 2007]; recombinant protein is purified using Ni-Sepharos under native conditions [Alim 2008a]
Names used in Haemaphysalis longicornis: Asparaginyl endopeptidase [Abdul Alim 2007, Alim 2008a]; HlLgm2 [Alim 2008a, Alim 2008b]; legumain [Alim 2008a, Alim 2008b]; HlLgm [Alim 2008b]

Protein in Phaseolus vulgaris: studied in [Csoma 1984, Hara-Nishimura 2004]; purfied enzyme [Rotari 2001]; O24325 (legumain-like proteinase LLP) [Senyuk 1998]
Natural substrates and products in Phaseolus vulgaris: protein + H2O -> peptides [Rotari 2001]; phaseolin + H2O -> ? (initiation of phaseolin proteolysis, enyme plays a key role in mobilization of phaseolin during and after kidney bean germination) [Senyuk 1998]
Substrates and products in Phaseolus vulgaris: tert-butoxycarbonyl-Asn nitrophenyl ester + H2O -> tert-butoxycarbonyl-Asn + 4-nitrophenol [Csoma 1984]; acetyl-Tyr-Val-Ala-Asp-4-methylcoumarin-7-amide + H2O -> acetyl-Tyr-Val-Ala-Asp + 7-amino-4-methylcoumarin [Rotari 2001]; benzyloxycarbonyl-(tert-butyl)Tyr-Ala-Asn-4-methylcoumarin-7-amide + H2O -> benzyloxycarbonyl-(tert-butyl)Tyr-Ala-Asn + 7-amino-4-methylcoumarin (best synthetic substrate) [Rotari 2001]; benzyloxycarbonyl-Ala-Ala-Asn-4-methylcoumarin-7-amide + H2O -> benzyloxycarbonyl-Ala-Ala-Asn + 7-amino-4-methylcoumarin [Rotari 2001]; benzyloxycarbonyl-Gly-Ala-Asn-4-methylcoumarin-7-amide + H2O -> benzyloxycarbonyl-Gly-Ala-Asn + 7-amino-4-methylcoumarin (low activity) [Rotari 2001]; benzyloxycarbonyl-Leu-Ala-Asn-4-methylcoumarin-7-amide + H2O -> benzyloxycarbonyl-Leu-Ala-Asn + 7-amino-4-methylcoumarin (low activity) [Rotari 2001]; benzyloxycarbonyl-Phe-Ala-Asn-4-methylcoumarin-7-amide + H2O -> benzyloxycarbonyl-Phe-Ala-Asn + 7-amino-4-methylcoumarin [Rotari 2001]; benzyloxycarbonyl-Pro-Ala-Asn-4-methylcoumarin-7-amide + H2O -> benzyloxycarbonyl-Pro-Ala-Asn + 7-amino-4-methylcoumarin (low activity) [Rotari 2001]; benzyloxycarbonyl-Tyr-Ala-Asn-4-methylcoumarin-7-amide + H2O -> benzyloxycarbonyl-Tyr-Ala-Asn + 7-amino-4-methylcoumarin [Rotari 2001]; benzyloxycarbonyl-Val-Ala-Asn-4-methylcoumarin-7-amide + H2O -> benzyloxycarbonyl-Val-Ala-Asn + 7-amino-4-methylcoumarin [Rotari 2001]; substrate specificity for P3 position residues [Rotari 2001]; neurotensin + H2O -> ? [Rotari 2001]; tetanus toxoid C fragment + H2O -> 3 fragments (cleavage sites are at Asn26, Asn97, and Asn372, but not Asn337) [Rotari 2001]; casein + H2O -> ? [Senyuk 1998]; phaseolin + H2O -> ? [Senyuk 1998]; Boc-Asn-4-nitrophenyl ester + H2O -> Boc-Asn + 4-nitrophenol [Hara-Nishimura 2004]; Dnp-Pro-Glu-Ala-Asn-NH2 + H2O -> Dnp-Pro-Glu-Ala-Asn + NH3 [Hara-Nishimura 2004]; ETRNGVEE + H2O -> ETRN + GVEE [Hara-Nishimura 2004]; the enzyme hydrolyzes peptide bonds with Asn in P1 [Hara-Nishimura 2004]; SESENGLEET + H2O -> SESEN + GLEET [Hara-Nishimura 2004]; Z-Ala-Ala-Asn-7-amido-4-methylcoumarin + H2O -> Z-Ala-Ala-Asn + 7-amino-4-methylcoumarin [Hara-Nishimura 2004]
Activators (+) in Phaseolus vulgaris: DTT [Hara-Nishimura 2004]; EDTA [Hara-Nishimura 2004]
Inhibitors (-) in Phaseolus vulgaris: diisopropyl fluorophosphate (not) [Csoma 1984]; iodoacetamide [Csoma 1984]; iodoacetate [Csoma 1984]; not: EDTA; phenylmethylsulfonyl fluoride [Csoma 1984]; NEM [Csoma 1984]; PCMB [Csoma 1984]; ovocystatin (weak inhibition, from egg-white) [Rotari 2001]; iodoacetamide (11.6% remaining activity) [Senyuk 1998]; iodoacetate (55.8 remaining activity) [Senyuk 1998]; no inhibition with EDTA, PMSF, pepstatin A, leupeptin, and E-64 [Senyuk 1998]; N-ethylmaleimide (16.6% remaining activity) [Senyuk 1998]
Specific activity in Phaseolus vulgaris: 4.5 µmol/min/mg (purified enzyme) [Rotari 2001]; 7.04 µmol/min/mg (purified enzyme, substrate casein) [Senyuk 1998]
Localisation in Phaseolus vulgaris: soluble [Hara-Nishimura 2004]; vacuole [Hara-Nishimura 2004]
Source tissue in Phaseolus vulgaris: cotyledon [Csoma 1984]; cotyledon (germinated, developmental pattern) [Senyuk 1998]
Post-translational modification in Phaseolus vulgaris: no glycoprotein (but enzyme contains 1 putative N-glycosylation site at N326) [Senyuk 1998]; proteolytic modification (putative cleavage site is N367-E368) [Senyuk 1998]; proteolytic modification (autoactivation by removal of the propeptide, activation after arrival in the vacuole) [Hara-Nishimura 2004]
Subunits in Phaseolus vulgaris: x * 38100, mature enzyme, SDS-PAGE, x * 53400, pre-proenzyme, SDS-PAGE [Senyuk 1998]; monomer (1 * 23400) [Hara-Nishimura 2004]
Molecular weight in Phaseolus vulgaris: 23800 Da (Phaseolus vulgaris, gel filtration) [Csoma 1984]; 38100 Da (x * 38100, mature enzyme, SDS-PAGE, x * 53400, pre-proenzyme, SDS-PAGE) [Senyuk 1998]; 53400 Da (x * 38100, mature enzyme, SDS-PAGE, x * 53400, pre-proenzyme, SDS-PAGE) [Senyuk 1998]; 23400 Da (1 * 23400) [Hara-Nishimura 2004]
pH optimum in Phaseolus vulgaris: 5 (with substrate acetyl-Tyr-Val-Ala-Asp-4-methylcoumarin-7-amide) [Rotari 2001]; 5.4 (with substrate benzyloxycarbonyl-Ala-Ala-Asn-4-methylcoumarin-7-amide) [Rotari 2001]; 5.6 (assay at) [Senyuk 1998]; 5-5.5 [Hara-Nishimura 2004]
Temperature optimum in Phaseolus vulgaris: 30 °C (assay at) [Rotari 2001, Senyuk 1998]
Cloning in Phaseolus vulgaris: DNA and amino acid sequence determination and analysis [Senyuk 1998]
Purification in Phaseolus vulgaris: 44fold [Senyuk 1998]; native enzyme from germinated seeds, to homogeneity [Hara-Nishimura 2004]
Names used in Phaseolus vulgaris: Asparaginyl endopeptidase [Rotari 2001, Hara-Nishimura 2004]; Proteinase B [Rotari 2001]; asparaginyl-specific cysteine endopeptidase [Senyuk 1998]; vacuolar processing enzyme [Hara-Nishimura 2004]; VPE [Hara-Nishimura 2004]

Protein in Trichomonas vaginalis: legu-1 (Q6EHZ7) [Goetz 2008]
Substrates and products in Trichomonas vaginalis: Cbz-Ala-Ala-Asn-7-amido-4-methylcoumarin + H2O -> Cbz-Ala-Ala-Asn + 7-amino-4-methylcoumarin [Goetz 2008]
Inhibitors (-) in Trichomonas vaginalis: N-[(2S)-1-{2-(2-amino-2-oxoethyl)-2-[(2E)-4-oxo-4-phenylbut-2-enoyl]hydrazinyl}-1-oxopropan-2-yl]-N2-[(benzyloxy)carbonyl]-L-alaninamide [Goetz 2008]; N-[(2S)-1-{2-(2-amino-2-oxoethyl)-2-[(2E,4E)-hexa-2,4-dienoyl]hydrazinyl}-1-oxopropan-2-yl]-N2-[(benzyloxy)carbonyl]-L-alaninamide [Goetz 2008]; N2-(N-benzyloxycarbonylalanylalanyl)-N1-carbamoylmethyl-N1-trans-(3-(1,3-dihydroisoindol-2-ylcarbonyl)propenoyl)hydrazine [Goetz 2008]; N2-(N-benzyloxycarbonylalanylalanyl)-N1-carbamoylmethyl-N1-trans-(3-(1-piperidylcarbonyl)propenoyl)hydrazine [Goetz 2008]; N2-(N-benzyloxycarbonylalanylalanyl)-N1-carbamoylmethyl-N1-trans-(3-(2,3-dihydroindol-1-ylcarbonyl)propenoyl)hydrazine [Goetz 2008]; N2-(N-benzyloxycarbonylalanylalanyl)-N1-carbamoylmethyl-N1-trans-(3-(2-furyl)propenoyl)hydrazine [Goetz 2008]; N2-(N-benzyloxycarbonylalanylalanyl)-N1-carbamoylmethyl-N1-trans-(3-(3,4-dihydro-1H-quinolin-2-ylcarbonyl)propenoyl)hydrazine [Goetz 2008]; N2-(N-benzyloxycarbonylalanylalanyl)-N1-carbamoylmethyl-N1-trans-(3-(3,4-dihydro-2H-quinolin-1-ylcarbonyl)propenoyl)hydrazine [Goetz 2008]; N2-(N-benzyloxycarbonylalanylalanyl)-N1-carbamoylmethyl-N1-trans-(3-(3-pyridyl)propenoyl)hydrazine [Goetz 2008]; N2-(N-benzyloxycarbonylalanylalanyl)-N1-carbamoylmethyl-N1-trans-(3-(4-fluorobenzyl)carbamoylpropenoyl)hydrazine [Goetz 2008]; N2-(N-benzyloxycarbonylalanylalanyl)-N1-carbamoylmethyl-N1-trans-(3-(4-phenyl-5,6-dihydro-2H-pyridin-1-ylcarbonyl)propenoyl)hydrazine [Goetz 2008]; N2-(N-benzyloxycarbonylalanylalanyl)-N1-carbamoylmethyl-N1-trans-(3-(methyl-1-naphthylmethylcarbamoyl)propenoyl)hydrazine [Goetz 2008]; N2-(N-benzyloxycarbonylalanylalanyl)-N1-carbamoylmethyl-N1-trans-(3-(methylphenethylcarbamoyl)propenoyl)hydrazine [Goetz 2008]; N2-(N-benzyloxycarbonylalanylalanyl)-N1-carbamoylmethyl-N1-trans-(3-(methylphenylcarbamoyl)propenoyl)hydrazine [Goetz 2008]; N2-(N-benzyloxycarbonylalanylalanyl)-N1-carbamoylmethyl-N1-trans-(3-benzylcarbamoylpropenoyl)hydrazine [Goetz 2008]; N2-(N-benzyloxycarbonylalanylalanyl)-N1-carbamoylmethyl-N1-trans-(3-benzylmethylcarbamoylpropenoyl)hydrazine [Goetz 2008]; N2-(N-benzyloxycarbonylalanylalanyl)-N1-carbamoylmethyl-N1-trans-(3-bis-(2-furylmethyl)carbamoylpropenoyl)hydrazine [Goetz 2008]; N2-(N-benzyloxycarbonylalanylalanyl)-N1-carbamoylmethyl-N1-trans-(3-dibenzylcarbamoylpropenoyl)hydrazine [Goetz 2008]; N2-(N-benzyloxycarbonylalanylalanyl)-N1-carbamoylmethyl-N1-trans-(3-dibutylcarbamoylpropenoyl)hydrazine [Goetz 2008]
Inhibitors (-) in Trichomonas vaginalis: N2-(N-benzyloxycarbonylalanylalanyl)-N1-carbamoylmethyl-N1-trans-(3-diethylcarbamoylpropenoyl)hydrazine [Goetz 2008]; N2-(N-benzyloxycarbonylalanylalanyl)-N1-carbamoylmethyl-N1-trans-(3-ethoxycarbonylpropenoyl)hydrazine [Goetz 2008]; N2-(N-benzyloxycarbonylalanylalanyl)-N1-carbamoylmethyl-N1-trans-(3-phenethylcarbamoylpropenoyl)hydrazine [Goetz 2008]; N2-(N-benzyloxycarbonylalanylalanyl)-N1-carbamoylmethyl-N1-trans-(3-phenylbenzylcarbamoylpropenoyl)hydrazine [Goetz 2008]; N2-(N-benzyloxycarbonylalanylalanyl)-N1-carbamoylmethyl-N1-trans-(3-phenylcarbamoylpropenoyl)hydrazine [Goetz 2008]; N2-(N-benzyloxycarbonylalanylalanyl)-N1-carbamoylmethyl-N1-trans-3-(N-methyl-N-(1-(N-methyl-N-phenethylcarbamoyl)phenylethyl)carbamoylpropenoyl)hydrazine [Goetz 2008]; N2-(N-benzyloxycarbonylalanylalanyl)-N1-trans-(3-benzyl(4-fluorobenzyl)carbamoylpropenoyl)-N1-carbamoylmethylhydrazine [Goetz 2008]; N2-(N-benzyloxycarbonylalanylalanyl)-N1-trans-(3-benzyl-1-naphthylmethylcarbamoylpropenoyl)-N1-carbamoylmethylhydrazine [Goetz 2008]; N2-(N-benzyloxycarbonylalanylalanyl)-N1-trans-(3-benzyl-2-naphthylmethylcarbamoylpropenoyl)-N1-carbamoylmethylhydrazine [Goetz 2008]; N2-(N-benzyloxycarbonylalanylalanyl)-N1-trans-(3-benzyloxycarbonylpropenoyl)-N1-carbamoylmethylhydrazine [Goetz 2008]; N2-(N-biotinylalanylalanyl)-N1-carbamoylmethyl-N1-trans-(3-ethoxycarbonylpropenoyl)hydrazine [Goetz 2008]
IC50 in Trichomonas vaginalis: for N-[(2S)-1-{2-(2-amino-2-oxoethyl)-2-[(2E)-4-oxo-4-phenylbut-2-enoyl]hydrazinyl}-1-oxopropan-2-yl]-N2-[(benzyloxy)carbonyl]-L-alaninamide (IC50 is above 0.01 mM, in 0.1 M citrate phosphate, 4 mM dithiothreitol, pH 6.8, 0.01 mM Cbz-Ala-Ala-Asn-7-amido-4-methylcoumarin as substrate) [Goetz 2008]; for N2-(N-benzyloxycarbonylalanylalanyl)-N1-carbamoylmethyl-N1-trans-(3-(methyl-1-naphthylmethylcarbamoyl)propenoyl)hydrazine (IC50 is below 0.000001 mM, in 0.1 M citrate phosphate, 4 mM dithiothreitol, pH 6.8, 0.01 mM Cbz-Ala-Ala-Asn-7-amido-4-methylcoumarin as substrate) [Goetz 2008]; for N2-(N-benzyloxycarbonylalanylalanyl)-N1-carbamoylmethyl-N1-trans-(3-phenylbenzylcarbamoylpropenoyl)hydrazine (IC50 is below 0.000001 mM, in 0.1 M citrate phosphate, 4 mM dithiothreitol, pH 6.8, 0.01 mM Cbz-Ala-Ala-Asn-7-amido-4-methylcoumarin as substrate) [Goetz 2008]; for N2-(N-benzyloxycarbonylalanylalanyl)-N1-trans-(3-benzyl(4-fluorobenzyl)carbamoylpropenoyl)-N1-carbamoylmethylhydrazine (IC50 is below 0.000001 mM, in 0.1 M citrate phosphate, 4 mM dithiothreitol, pH 6.8, 0.01 mM Cbz-Ala-Ala-Asn-7-amido-4-methylcoumarin as substrate) [Goetz 2008]; for N2-(N-benzyloxycarbonylalanylalanyl)-N1-trans-(3-benzyl-1-naphthylmethylcarbamoylpropenoyl)-N1-carbamoylmethylhydrazine (IC50 is below 0.000001 mM, in 0.1 M citrate phosphate, 4 mM dithiothreitol, pH 6.8, 0.01 mM Cbz-Ala-Ala-Asn-7-amido-4-methylcoumarin as substrate) [Goetz 2008]; for N2-(N-biotinylalanylalanyl)-N1-carbamoylmethyl-N1-trans-(3-ethoxycarbonylpropenoyl)hydrazine (IC50 is below 0.00001 mM, in 0.1 M citrate phosphate, 4 mM dithiothreitol, pH 6.8, 0.01 mM Cbz-Ala-Ala-Asn-7-amido-4-methylcoumarin as substrate) [Goetz 2008]; 0.00000055 mM for N2-(N-benzyloxycarbonylalanylalanyl)-N1-carbamoylmethyl-N1-trans-(3-benzylmethylcarbamoylpropenoyl)hydrazine (in 0.1 M citrate phosphate, 4 mM dithiothreitol, pH 6.8, 0.01 mM Cbz-Ala-Ala-Asn-7-amido-4-methylcoumarin as substrate) [Goetz 2008]; 0.0000023 mM for N2-(N-benzyloxycarbonylalanylalanyl)-N1-carbamoylmethyl-N1-trans-(3-dibenzylcarbamoylpropenoyl)hydrazine (in 0.1 M citrate phosphate, 4 mM dithiothreitol, pH 6.8, 0.01 mM Cbz-Ala-Ala-Asn-7-amido-4-methylcoumarin as substrate) [Goetz 2008]; 0.0000035 mM for N2-(N-benzyloxycarbonylalanylalanyl)-N1-carbamoylmethyl-N1-trans-(3-(3,4-dihydro-2H-quinolin-1-ylcarbonyl)propenoyl)hydrazine (in 0.1 M citrate phosphate, 4 mM dithiothreitol, pH 6.8, 0.01 mM Cbz-Ala-Ala-Asn-7-amido-4-methylcoumarin as substrate) [Goetz 2008]
IC50 in Trichomonas vaginalis: 0.0000045 mM for N2-(N-benzyloxycarbonylalanylalanyl)-N1-carbamoylmethyl-N1-trans-(3-ethoxycarbonylpropenoyl)hydrazine (in 0.1 M citrate phosphate, 4 mM dithiothreitol, pH 6.8, 0.01 mM Cbz-Ala-Ala-Asn-7-amido-4-methylcoumarin as substrate) [Goetz 2008]; 0.000005 mM for N2-(N-benzyloxycarbonylalanylalanyl)-N1-trans-(3-benzyloxycarbonylpropenoyl)-N1-carbamoylmethylhydrazine (in 0.1 M citrate phosphate, 4 mM dithiothreitol, pH 6.8, 0.01 mM Cbz-Ala-Ala-Asn-7-amido-4-methylcoumarin as substrate) [Goetz 2008]; 0.000005 mM for N2-(N-benzyloxycarbonylalanylalanyl)-N1-carbamoylmethyl-N1-trans-(3-(methylphenylcarbamoyl)propenoyl)hydrazine (in 0.1 M citrate phosphate, 4 mM dithiothreitol, pH 6.8, 0.01 mM Cbz-Ala-Ala-Asn-7-amido-4-methylcoumarin as substrate) [Goetz 2008]; 0.000006 mM for N2-(N-benzyloxycarbonylalanylalanyl)-N1-trans-(3-benzyl-2-naphthylmethylcarbamoylpropenoyl)-N1-carbamoylmethylhydrazine (in 0.1 M citrate phosphate, 4 mM dithiothreitol, pH 6.8, 0.01 mM Cbz-Ala-Ala-Asn-7-amido-4-methylcoumarin as substrate) [Goetz 2008]; 0.00001 mM for N2-(N-benzyloxycarbonylalanylalanyl)-N1-carbamoylmethyl-N1-trans-(3-dibenzylcarbamoylpropenoyl)hydrazine (in 0.1 M citrate phosphate, 4 mM dithiothreitol, pH 6.8, 0.01 mM Cbz-Ala-Ala-Asn-7-amido-4-methylcoumarin as substrate) [Goetz 2008]; 0.00001 mM for N2-(N-benzyloxycarbonylalanylalanyl)-N1-carbamoylmethyl-N1-trans-(3-benzylcarbamoylpropenoyl)hydrazine (in 0.1 M citrate phosphate, 4 mM dithiothreitol, pH 6.8, 0.01 mM Cbz-Ala-Ala-Asn-7-amido-4-methylcoumarin as substrate) [Goetz 2008]; 0.00001 mM for N2-(N-benzyloxycarbonylalanylalanyl)-N1-carbamoylmethyl-N1-trans-(3-phenethylcarbamoylpropenoyl)hydrazine (in 0.1 M citrate phosphate, 4 mM dithiothreitol, pH 6.8, 0.01 mM Cbz-Ala-Ala-Asn-7-amido-4-methylcoumarin as substrate) [Goetz 2008]; 0.00001 mM for N2-(N-benzyloxycarbonylalanylalanyl)-N1-carbamoylmethyl-N1-trans-(3-(3,4-dihydro-1H-quinolin-2-ylcarbonyl)propenoyl)hydrazine (in 0.1 M citrate phosphate, 4 mM dithiothreitol, pH 6.8, 0.01 mM Cbz-Ala-Ala-Asn-7-amido-4-methylcoumarin as substrate) [Goetz 2008]; 0.00001 mM for N2-(N-benzyloxycarbonylalanylalanyl)-N1-carbamoylmethyl-N1-trans-(3-(4-phenyl-5,6-dihydro-2H-pyridin-1-ylcarbonyl)propenoyl)hydrazine (in 0.1 M citrate phosphate, 4 mM dithiothreitol, pH 6.8, 0.01 mM Cbz-Ala-Ala-Asn-7-amido-4-methylcoumarin as substrate) [Goetz 2008]; 0.00002 mM for N2-(N-benzyloxycarbonylalanylalanyl)-N1-carbamoylmethyl-N1-trans-(3-phenylcarbamoylpropenoyl)hydrazine (in 0.1 M citrate phosphate, 4 mM dithiothreitol, pH 6.8, 0.01 mM Cbz-Ala-Ala-Asn-7-amido-4-methylcoumarin as substrate) [Goetz 2008]

References:
[Csoma 1984] Csoma, C.; Polgar, L. Proteinase from germinating bean cotyledons. Evidence for involvement of a thiol group in catalysis (1984), Biochem. J., 222, 769-776.
[Rotari 2001] Rotari, V.I.; Dando, P.M.; Barrett, A.J. Legumain forms from plants and animals differ in their specificity (2001), Biol. Chem., 382, 953-959.
[Senyuk 1998] Senyuk, V.; Rotari, V.; Becker, C.; Zakharov, A.; Hortmann, C.; Müntz, K.; Vaintraub, I. Does an asparaginyl-specific cysteine endopeptidase trigger phaseolin degradation in cotyledons of kidney bean seedlings ? (1998), Eur. J. Biochem., 258, 546-558.
[Halfon 1998] Halfon, S.; Patel, S.; Vega, F.; Zurawski, S.; Zurawski, G. Autocatalytic activation of human legumain at aspartic acid residues (1998), FEBS Lett., 438, 114-118.
[Chen 1998] Chen, J.M.; Rawlings, N.D.; Stevens, R.A.E.; Barrett, A.J. Identification of the active site of legumain links it to caspases, clostripain and gingipains in a new clan of endopeptidases (1998), FEBS Lett., 441, 361-365.
[Chen 2004a] Chen, J.; Dando, P.M.; Barrett, A.J. Mammalian legumain (2004), Handbook of Proteolytic Enzymes (Barrett, A. J. , Rawlings, N. D. , Woessner, J. F. , eds. )Academic Press, 2, 1302-1305.
[Hara-Nishimura 2004] Hara-Nishimura, I. Plant legumain, asparaginyl endopeptidase (2004), Handbook of Proteolytic Enzymes (Barrett, A. J. , Rawlings, N. D. , Woessner, J. F. , eds. )Academic Press, 2, 1310-1313.
[Maehr 2005] Maehr, R.; Hang, H.C.; Mintern, J.D.; Kim, Y.M.; Cuvillier, A.; Nishimura, M.; Yamada, K.; Shirahama-Noda, K.; Hara-Nishimura, I.; Ploegh, H.L. Asparagine endopeptidase is not essential for class II MHC antigen presentation but is required for processing of cathepsin L in mice (2005), J. Immunol., 174, 7066-7074.
[Clerin 2008] Clerin, V.; Shih, H.H.; Deng, N.; Hebert, G.; Resmini, C.; Shields, K.M.; Feldman, J.L.; Winkler, A.; Albert, L.; Maganti, V.; Wong, A.; Paulsen, J.E.; Keith, J.C.; Vlasuk, G.P.; Pittman, D.D. Expression of the cysteine protease legumain in vascular lesions and functional implications in atherogenesis (2008), Atherosclerosis, 201, 53-66.
[Morita 2007] Morita, Y.; Araki, H.; Sugimoto, T.; Takeuchi, K.; Yamane, T.; Maeda, T.; Yamamoto, Y.; Nishi, K.; Asano, M.; Shirahama-Noda, K.; Nishimura, M.; Uzu, T.; Hara-Nishimura, I.; Koya, D.; Kashiwagi, A.; Ohkubo, I. Legumain/asparaginyl endopeptidase controls extracellular matrix remodeling through the degradation of fibronectin in mouse renal proximal tubular cells. [Erratum to document cited in CA146:460121] (2007), FEBS Lett., 581, 3579.
[Abdul Alim 2007] Abdul Alim, M.; Tsuji, N.; Miyoshi, T.; Khyrul Islam, M.; Huang, X.; Motobu, M.; Fujisaki, K. Characterization of asparaginyl endopeptidase, legumain induced by blood feeding in the ixodid tick Haemaphysalis longicornis (2007), Insect Biochem. Mol. Biol., 37, 911-922.
[Alim 2008a] Alim, M.A.; Tsuji, N.; Miyoshi, T.; Islam, M.K.; Huang, X.; Hatta, T.; Fujisaki, K. HlLgm2, a member of asparaginyl endopeptidases/legumains in the midgut of the ixodid tick Haemaphysalis longicornis, is involved in blood-meal digestion (2008), J. Insect Physiol., 54, 573-585.
[Goetz 2008] Goetz, M.G.; James, K.E.; Hansell, E.; Dvorak, J.; Seshaadri, A.; Sojka, D.; Kopacek, P.; McKerrow, J.H.; Caffrey, C.R.; Powers, J.C. Aza-peptidyl Michael acceptors. A new class of potent and selective inhibitors of asparaginyl endopeptidases (legumains) from evolutionarily diverse pathogens (2008), J. Med. Chem., 51, 2816-2832.
[Alim 2008b] Alim, M.A.; Tsuji, N.; Miyoshi, T.; Islam, M.K.; Hatta, T.; Yamaji, K.; Fujisaki, K. Developmental stage- and organ-specific expression profiles of asparaginyl endopeptidases/legumains in the ixodid tick Haemaphysalis longicornis (2008), J. Vet. Med. Sci., 70, 1363-1366.
[Chan 2009] Chan, C.B.; Abe, M.; Hashimoto, N.; Hao, C.; Williams, I.R.; Liu, X.; Nakao, S.; Yamamoto, A.; Li, S.Y.; Hara-Nishimura, I.; Asano, M.; Ye, K. Mice lacking asparaginyl endopeptidase develop disorders resembling hemophagocytic syndrome (2009), Proc. Natl. Acad. Sci. USA, 106, 468-473.
[Lee 2010] Lee, J.; Bogyo, M. Development of near-infrared fluorophore (NIRF)-labeled activity-based probes for in vivo imaging of legumain (2010), Chem. Biol., 5, 233-243.
[Lee 2011] Lee, J.; Bogyo, M. Synthesis and evaluation of aza-peptidyl inhibitors of the lysosomal asparaginyl endopeptidase, legumain (2011), Bioorg. Med. Chem. Lett., 22, 1340-1343.
[Hasegawa 2016] Hasegawa, S.; Inoue, D.; Yamasaki, M.; Li, C.; Imai, M.; Takahashi, N.; Fukui, T. Site-specific cleavage of acetoacetyl-CoA synthetase by legumain (2016), FEBS Lett., 590, 1592-1601 .